MIR4450 (Homo sapiens): relations recorded in Comparative Toxicogenomics Database

MIR4450 is affected by paraquat [PMID 28619522]; sodium arsenite [PMID 28972549].